PIGU, phosphatidylinositol glycan anchor biosynthesis, class U (Macaca mulatta)

Lipid-related gene in the LIPID MAPS Proteome Database (LMP014554). Gene ID 707317. UniProt F6UA73, F6UA81.

Alternate names: phosphatidylinositol glycan anchor biosynthesis, class U; GPI transamidase component PIG-U;
Map Location: chromosome:10
KEGG pathways: Glycosylphosphatidylinositol(GPI)-anchor biosynthesis; Metabolic pathways
GO function: GPI anchor binding (IEA); GPI-anchor transamidase activity (IEA)
GO process: GPI anchor biosynthetic process (IEA); regulation of JAK-STAT cascade (IEA)
GO component: GPI-anchor transamidase complex (IEA); plasma membrane (IEA)
Domains: GPI transamidase subunit PIG-U